MNXR197424: ascorbate phosphorylation IV

Reaction: 2-phospho-L-ascorbate (MNXM1370747) + acetate (MNXM26) = acetyl phosphate (MNXM280) + L-ascorbate (MNXM727871)
Mass and charge balanced.
Compounds:
- 2-phospho-L-ascorbate (MNXM1370747; seedM:cpd21906), C6H7O9P, charge -2, SMILES O=C1O[C@H]([C@@H](O)CO)C(=O)C1OP(=O)([O-])[O-]
- acetate (MNXM26; chebi:30089), C2H3O2, charge -1, SMILES CC(=O)[O-]
- acetyl phosphate (MNXM280; chebi:22191), C2H3O5P, charge -2, SMILES CC(=O)OP(=O)([O-])[O-]
- L-ascorbate (MNXM727871; chebi:38290), C6H7O6, charge -1, SMILES O=C1O[C@H]([C@@H](O)CO)C([O-])=C1O
EC numbers: 2.7.1.-

The same reaction in each source database:
- ModelSEED rxn19206 (ascorbate phosphorylation IV; ASCORBATE-PHOSPHORYLATION-IV-RXN.c): L-Ascorbate + Acetylphosphate = Acetate + 2-phospho-L-ascorbate
